Toll-like receptor signaling pathways
IRAK4 Deficiency in a Patient with Recurrent Pneumococcal Infections: Case Report and Review of the Literature. Karina Gobin, et al. Front Pediatr. 2017;5:83. PMC5408006, F3

Toll-like receptor signaling pathways. Extracellular TLRs include TLR1, TLR2, TLR4, TLR5, TLR6, and TLR10 and TLR3, TLR7, TLR8, and TLR9 are located intracellularly within the endosome. Aside from TLR3, all other TLRs operate through MyD88 leading to activation of NF-κB and subsequent inflammatory cytokine gene transcription and expression. This is an example of canonical pathway utilization; however, other subunits can be activated. TLR3 operates through the TIR-domain-containing adaptor-inducing interferon-β pathway, while TLR4 can activate both pathways. MyD88 activates the IRAK complex (containing protein kinase IRAK4) leading to subsequent activation of the IκB kinase (IKK) complex. Activation of the IKK complex leads to phosphorylation and degradation of IκBα and translocation of NF-κB to the nucleus and production of inflammatory cytokines. TLR3 activation of TNF receptor-associated factor 3 results in transcription of type I interferons.

Candidate Homo sapiens genes, from OCR of the figure and alias matching: TLR1, TLR2, TLR6, TLR10, TLR4, TLR3, MYD88, TLR7, TLR9, IRAK4, TRAF3, NFKB1, IRF3, IRF7
